Narciclasine
KEGG compound C08533

## Properties
* Formula: C14H13NO7
* Exact mass: 307.0692
* Mol weight: 307.25

## Cross-references
* CAS: 29477-83-6
* PubChem: 10726
* KNApSAcK: C00001577
* PDB-CCD: 3KF[PDBj]
* NIKKAJI: J53.933C
